lncRNA in canonical Wnt signaling and colorectal cancer
Organism: Homo sapiens. WikiPathways WP4258.
Classified as: Wnt signaling pathway; disease pathway; Wnt signaling, canonical pathway; colorectal cancer pathway; cancer pathway; colorectal cancer

Long non-coding RNAs (lncRNAs) have emerged as significant players in colorectal cancer pathogenesis. This pathway represents a review of long non-coding RNA (LncRNA) involvement in canonical Wnt signaling as it relates to colorectal cancer. 

The pathway is adapted from Shen et al. Phosphorylation sites were added based on information from PhosphoSitePlus (R), www.phosphosite.org.

Steps of the pathway (the order is not curated; it follows the arrows of the diagram):
1. PORCN -> (WNT3A, WNT7A, WNT11, WNT1, WNT5B, WNT2, WNT2B, WNT6, WNT5A, WNT16, WNT4, WNT3, WNT10B, WNT7B, WNT10A) (dashed line)
2. (WNT3A, WNT7A, WNT11, WNT1, WNT5B, WNT2, WNT2B, WNT6, WNT5A, WNT16, WNT4, WNT3, WNT10B, WNT7B, WNT10A) binds (FZD3, FZD8, LRP5, FZD10, FZD7, FZD4 (SFRP4), FZD1, LRP6, FZD6, FZD5, FZD9, FZD2) (inhibited by SERPINF1, (SFRP1, SFRP2, SFRP4, SFRP5))
3. (FZD3, FZD8, LRP5, FZD10, FZD7, FZD4 (SFRP4), FZD1, LRP6, FZD6, FZD5, FZD9, FZD2) -> (DVL3, DVL2, DVL1)
4. (DVL3, DVL2, DVL1) -| GSK3B
5. WIF1 -| (WNT3A, WNT7A, WNT11, WNT1, WNT5B, WNT2, WNT2B, WNT6, WNT5A, WNT16, WNT4, WNT3, WNT10B, WNT7B, WNT10A)
6. NOTUM -| (WNT3A, WNT7A, WNT11, WNT1, WNT5B, WNT2, WNT2B, WNT6, WNT5A, WNT16, WNT4, WNT3, WNT10B, WNT7B, WNT10A)
7. (DKK1, DKK2, DKK4) -| (FZD3, FZD8, LRP5, FZD10, FZD7, FZD4 (SFRP4), FZD1, LRP6, FZD6, FZD5, FZD9, FZD2)
8. CER1 -| (WNT3A, WNT7A, WNT11, WNT1, WNT5B, WNT2, WNT2B, WNT6, WNT5A, WNT16, WNT4, WNT3, WNT10B, WNT7B, WNT10A)
9. SOST -| (FZD3, FZD8, LRP5, FZD10, FZD7, FZD4 (SFRP4), FZD1, LRP6, FZD6, FZD5, FZD9, FZD2)
10. KREM1 (KREMEN1) -| LRP6
11. (NKD1, NKD2) -| (DVL3, DVL2, DVL1)
12. CXXC4 -| (DVL3, DVL2, DVL1)
13. SENP2 -| (DVL3, DVL2, DVL1)
14. (MIR16-2, MIR16-1) -| CDK6 (inhibited by (HNRNPK, MYU))
15. CDK6 -> [Cell cycle progression] (dashed line)
16. lnc34A -| MIR34A (MIR34AHG)
17. MIR34A (MIR34AHG) -| CTNNB1
18. CTNNB1 -> CTNNB1 {P at Ser33, P at Thr41} (catalysed by GSK3B)
19. CTNNB1 -> (LEF1 {P at Thr265, P at Ser132, P at Ser200, P at Ser166, P at Thr155}, TCF7L1, TCF7L2 {P at Thr212, P at Thr201}, TCF7, CTNNB1) (inhibited by CTNNBIP1, CHD8, SOX17)
20. CTNNB1 {P at Ser33, P at Thr41} -> [26S Proteasome Degradation]
21. (LEF1 {P at Thr265, P at Ser132, P at Ser200, P at Ser166, P at Thr155}, TCF7L1, TCF7L2 {P at Thr212, P at Thr201}, TCF7, CTNNB1) drives transcription or translation of Wnt target genes (PLAU, CCND1, JUN, CCND3, FOSL1, MYC, CCND2)
22. (LEF1 {P at Thr265, P at Ser132, P at Ser200, P at Ser166, P at Thr155}, TCF7L1, TCF7L2 {P at Thr212, P at Thr201}, TCF7, CTNNB1) -> (TCF3, ASBEL)
23. Wnt target genes (PLAU, CCND1, JUN, CCND3, FOSL1, MYC, CCND2) -> Proliferation Migration, invasion Stem cell maintenance
24. (TCF3, ASBEL) -| ATF3
25. [MAPK Signaling] -> MAP3K7 (dashed line)
26. MAP3K7 -| NLK
27. NLK -| (LEF1 {P at Thr265, P at Ser132, P at Ser200, P at Ser166, P at Thr155}, TCF7L1, TCF7L2 {P at Thr212, P at Thr201}, TCF7, CTNNB1)
28. (H2AFY2 (MACROH2A2), H19) -> CDK8
29. CDK8 -> CTNNB1
30. (HNRNPU, H19) -| Wnt target genes (PLAU, CCND1, JUN, CCND3, FOSL1, MYC, CCND2)
31. MYC => MYU
32. MYC => H19
33. MYC -> H19
34. H19 -| NKD1
35. NKD1 => NKD1
36. RBM5-AS1 -> CTNNB1
37. (CTBP1, CTBP2) -| (LEF1 {P at Thr265, P at Ser132, P at Ser200, P at Ser166, P at Thr155}, TCF7L1, TCF7L2 {P at Thr212, P at Thr201}, TCF7, CTNNB1)
38. CCAL -| TFAP2A
39. TFAP2A -| (LEF1 {P at Thr265, P at Ser132, P at Ser200, P at Ser166, P at Thr155}, TCF7L1, TCF7L2 {P at Thr212, P at Thr201}, TCF7, CTNNB1)

Also drawn, without a connecting line: (ROR1, RYK, ROR2); (CSNK2B, CSNK2A1, CSNK2A3, CSNK2A2); (FRAT1, FRAT2); (CSNK1A1, CSNK1A1L); CSNK1E; AXIN2; APC2; RUVBL1

Gene products (98): APC2, DVL3, PLAU, RUVBL1, FRAT1, GSK3B, CSNK2B, APC, WNT3A, FZD3, LEF1, HNRNPK, CSNK1E, CCND1, FZD8, TCF7L1, WNT7A, CDK6, TCF7L2, WNT11, WNT1, JUN, LRP5, FZD10, FZD7, MIR34AHG, WNT5B, CTNNB1, WNT2, TCF3, CSNK1A1, WNT2B, SFRP4, DVL2, WNT6, CCND3, EZH2, WNT5A, ROR1, FZD1, LRP6, KREMEN1, WNT16, FZD6, RYK, WNT4, WNT3, CSNK2A1, AXIN1, WNT10B, MAP3K7, RBM5-AS1, FZD5, WNT7B, DVL1, CHD8, WNT10A, CDK8, CSNK1A1L, CSNK2A3, FOSL1, MACROH2A2, MYC, CSNK2A2, CCND2, TFAP2A, FZD9, ATF3, TCF7, FZD2, ROR2, DKK1, DKK2, DKK4, SOST, SERPINF1, FRAT2, SFRP1, SFRP2, SFRP5, NOTUM, CER1, WIF1, PORCN, NKD1, NKD2, CXXC4, SENP2, NLK, CTNNBIP1, SOX17, CTBP1, CTBP2, MIR16-2, MIR16-1, H19, HNRNPU, AXIN2

Linked pathways: MAPK Signaling; Cell cycle progression; 26S Proteasome Degradation
Diagram labels: Activating mutation; Inactivating mutation; Legend; lncRNA; miRNA; Cytoplasm; Scaffold; Nucleus; Transcriptional Activation
Notes on components:
- GSK3B: MOUSE:KG38 MOUSE
References:
- Shen P et al. (2017) To Wnt or Lose: The Missing Non-Coding Linc in Colorectal Cancer. Int J Mol Sci. PMID 28930145
- Hornbeck PV et al. (2015) PhosphoSitePlus, 2014: mutations, PTMs and recalibrations. Nucleic Acids Res. PMID 25514926